Relations of Homo sapiens BCAT1 in PathBank, through Pathway Commons
These relations were computed from reaction records, so a cited paper may support only one of the underlying steps.

BCAT1 catalyses a step that follows the step catalysed by GPT [PMID 1931970, 6933702, 9119391, 9165094, 9866202, 11863375 and 2 more]; GPT2 [PMID 6933702, 9165094, 9866202, 11863375, 16489927]; IDH1 [PMID 319948, 894284, 3003502, 4436326, 5114531, 6933702 and 5 more]; PSAT1 [PMID 6933702, 9165094, 12633500, 16141215]; SLC7A5 [PMID 6933702, 9165094, 12634921, 14770309, 14770310, 19035290]; SLC7A7 [PMID 6933702, 9165094, 11546643, 18195088]; TAT.
BCAT1 catalyses a step that precedes the step catalysed by GCLC [PMID 6933702, 7826375, 9165094, 9675072, 10515893, 10733484 and 3 more]; GCLM [PMID 6933702, 7826375, 9165094, 9675072, 10515893, 10733484 and 3 more]; GPT [PMID 1931970, 6933702, 9119391, 9165094, 9866202, 11863375 and 2 more]; GPT2 [PMID 6933702, 9165094, 9866202, 11863375, 16489927]; PSAT1 [PMID 6933702, 9165094, 12633500, 16141215]; SLC25A22 [PMID 6933702, 9165094, 11897791, 14598172, 15592994, 16141215 and 1 more]; TAT.